A compound

Properties
  Formula: C11H12O3
  Exact mass: 192.0786
  Mol weight: 192.21

The compound described above: Sarisan
KEGG compound C10493

Cross-references
  CAS: 18607-93-7
  PubChem: 12676
  ChEBI: 9031
  KNApSAcK: C00002773
  J-GLOBAL: J14.072D
